Organism: Pseudomonas aeruginosa PAO1
Location: Cytoplasmic
General function: regulation of transcription, DNA-templated
Specific function: DNA binding

Protein: probable transcriptional regulator (PA3508)